Reaction: Glycine + Octanoyl-CoA <-> Coenzyme A + N-Octanoylglycine (SABIO-RK)
MetaNetX Reaction: MNXR131628

Homo sapiens: glycine N-acyltransferase (EC 2.3.1.13), GLYAT (Q6IB77). Source: Purification to homogeneity of mitochondrial acyl coa:glycine n-acyltransferase from human liver (PMID 7802672).
  Octanoyl-CoA + Glycine => N-Octanoylglycine + Coenzyme A; tissue liver; rate law Michaelis-Menten; pH 8; Km(Octanoyl-CoA) 0.198 M, concentration(Glycine) 0.2 M, Vmax 5.5e-05 mol s^-1 g^-1
Ovis aries: glycine N-acyltransferase (EC 2.3.1.13). Source: Purification to homogeneity of mitochondrial acyl coa:glycine n-acyltransferase from human liver (PMID 7802672).
  Glycine + Octanoyl-CoA => N-Octanoylglycine + Coenzyme A; tissue liver; rate law Michaelis-Menten; pH 8; Km(Octanoyl-CoA) 0.1086 M, concentration(Glycine) 0.2 M, Vmax 7.333e-05 mol s^-1 g^-1